LTF (lactotransferrin)
Homo sapiens, PhosphoSitePlus regulatory sites

Protein type: EC 3.4.21.-; Protease; Secreted; Secreted, signal peptide
UniProt: P02788

Modified sites with a known effect (6):
- S54 O-GlcNAc: KVRGPPVsCIKRDSP | domain Transferrin | function: protein stabilization | process: transcription, inhibited | note: blocking ubiquitin dependent proteolysis | PMID 20404350
- S54 phosphorylation: KVRGPPVsCIKRDSP | function: protein degradation | process: transcription, induced | PMID 20404350
- K57 sumoylation: GPPVSCIkRDSPIQC | domain Transferrin | process: transcription, inhibited | PMID 26090800
- K352 sumoylation: TAIQNLRkSEEEVAA | domain Transferrin | process: transcription, inhibited | PMID 26090800
- K423 ubiquitylation: GYVYTAGkCGLVPVL | domain Transferrin | function: ubiquitination | note: polyubiquitin acceptor site | PMID 20404350
- K423 sumoylation: GYVYTAGkCGLVPVL | domain Transferrin | function: protein stabilization | process: transcription, inhibited | PMID 26090800
